Current Opportunities for Targeting Dysregulated Neurodevelopmental Signaling Pathways in Glioblastoma
Current Opportunities for Targeting Dysregulated Neurodevelopmental Signaling Pathways in Glioblastoma. Danijela Drakulic, et al. Cells. 2022 Aug;11(16):2530. PMC9406959, F6

Overview of the canonical BMP cell signaling pathway and molecules investigated for potential therapeutic intervention in GBM. In canonical pathway, various BMP ligands binds to two receptor types (type I and type II) to form a heterotetrameric complex, which then binds to and phosphorylates the receptor-activated Smad 1, Smad 5 and Smad 8. Extracellular inhibitors of BMPs including Noggin, Chordin, and Gremlin inhibit activity of this signaling pathway. Activated Smads (Smad 1, 5, and 8) form complexes with Smad 4, enter the cell nucleus and in combination with co-binding partners, such as p300 or STAT, act as transcription factors and activate multiple gene expression. BMP ligands that activate BMP signaling in the GBM and GSCs are in the green boxes. Receptor inhibitors that suppress BMP signaling in the GBM and GSCs are in the red boxes. DMH1 targets BMP type 1 receptors, JL5 inhibits both the type 1 and type 2 BMP receptors. Ym155 does not bind to the BMP receptors but induces the degradation of BMPR2. References are included in the main text.

Automatic matches of the figure's words to Mus musculus gene names (unchecked): Bmp5, Bmp6, Bmp7, Bmp8a, Bmp10, Gdf6, Gdf7, Gdf5, Smad4, Actr2, Smad6, Smad7, Smad5, Smad1
